Pathway figure: Leptin receptor signaling pathway, and alterations in signaling that characterize various ganglioside-deficient KO mouse models
Paper: Roles of Gangliosides in Hypothalamic Control of Energy Balance: New Insights. Kei-ichiro Inamori, et al. Int J Mol Sci. 2020 Aug;21(15):5349. PMC7432706, F2
Candidate Homo sapiens genes, from OCR of the figure and alias matching: JAK2, IRS2, SH2B1, SOCS3, STAT3, POMC, AGRP

Caption: Leptin receptor signaling pathway, and alterations in signaling that characterize various ganglioside-deficient KO mouse models. Up and down arrows indicate increased or decreased activation of STAT3 or ERK in the pathways for the models. GCS icKO: tamoxifen-inducible, neuron-specific, conditional GCS KO.
